Pathway: L-tryptophan biosynthesis
Organism: Brucella melitensis biotype 1 (strain ATCC 23456 / CCUG 17765 / NCTC 10094 / 16M)

Class: Amino-acid biosynthesis

Sub-pathway: L-tryptophan from chorismate
Step 2 of 5: Anthranilate phosphoribosyltransferase, gene trpD (BMEI0844), UniProt Q8YHF7, EC 2.4.2.18
  N-(5-phospho-beta-D-ribosyl)anthranilate + diphosphate = 5-phospho-alpha-D-ribose 1-diphosphate + anthranilate [RHEA:11768]
  Cofactors: Mg(2+)
  Evidence for the pathway: by sequence model
Step 3 of 5: N-(5'-phosphoribosyl)anthranilate isomerase, gene trpF (BMEI2017), UniProt P67003, EC 5.3.1.24
  N-(5-phospho-beta-D-ribosyl)anthranilate = 1-(2-carboxyphenylamino)-1-deoxy-D-ribulose 5-phosphate [RHEA:21540]
  Evidence for the pathway: by sequence model
Step 4 of 5: Indole-3-glycerol phosphate synthase, gene trpC (BMEI0843), UniProt P66988, EC 4.1.1.48
  1-(2-carboxyphenylamino)-1-deoxy-D-ribulose 5-phosphate + H(+) = (1S,2R)-1-C-(indol-3-yl)glycerol 3-phosphate + CO2 + H2O [RHEA:23476]
  Evidence for the pathway: by sequence model
Step 5 of 5: Tryptophan synthase alpha chain, gene trpA (BMEI2019), UniProt Q8YE59, EC 4.2.1.20
  (1S,2R)-1-C-(indol-3-yl)glycerol 3-phosphate + L-serine = D-glyceraldehyde 3-phosphate + L-tryptophan + H2O [RHEA:10532]
  Function: The alpha subunit is responsible for the aldol cleavage of indoleglycerol phosphate to indole and glyceraldehyde 3-phosphate.
  Evidence for the pathway: by sequence model
Step 5 of 5: Tryptophan synthase beta chain, gene trpB (BMEI2018), UniProt Q8YE60, EC 4.2.1.20
  (1S,2R)-1-C-(indol-3-yl)glycerol 3-phosphate + L-serine = D-glyceraldehyde 3-phosphate + L-tryptophan + H2O [RHEA:10532]
  Cofactors: pyridoxal 5'-phosphate
  Function: The beta subunit is responsible for the synthesis of L-tryptophan from indole and L-serine.
  Evidence for the pathway: by sequence model
